Complement cascade (SBML model, repository nick0413/Sociofisica) (part 2 of 6)

Organism: Homo sapiens
Publication: PMID 11213801, PMID 15476920, PMID 14698228, PMID 11044372, PMID 3052276
Annotated as: Reactome R-HSA-166658, GO:0006956

In the complement cascade, a panel of soluble molecules rapidly and effectively senses a danger or damage and triggers reactions to provide a response that discriminates among foreign intruders, cellular debris, healthy and altered host cells (Ricklin D et al. 2010). Complement proteins circulate in the blood stream in functionally inactive states. When triggered the complement cascade generates enzymatically active molecules (such as C3/C5 convertases) and biological effectors: opsonins (C3b, C3d and C4b), anaphylatoxins (C3a and C5a), and C5b, which initiates assembly of the lytic membrane attack complex (MAC). Three branches lead to complement activation: the classical, lectin and alternative pathways (Kang YH et al. 2009; Ricklin D et al. 2010). The classical pathway is initiated by C1 complex binding to immune complexes, pentraxins or other targets such as apoptotic cells leading to cleavage of C4 and C2 components and formation of the classical C3 convertase, C4bC2a. The lectin pathway is activated by binding of mannan-binding lectin (MBL) to repetitive carbohydrate residues, or by binding of ficolins to carbohydrate or acetylated groups on target surfaces. MBL and ficolins interact with MBL-associated serine proteases (MASP) leading to cleavage of C4 and C2 and formation of the classical C3 convertase, C4bC2a. The alternative pathway is spontaneously activated by the hydrolysis of the internal thioester group of C3 to give C3(H2O). Alternative pathway activation involves interaction of C3(H2O) and/or previously generated C3b with factor B, which is cleaved by factor D to generate the alternative C3 convertases C3(H2O)Bb and/or C3bBb. All three pathways merge at the proteolytic cleavage of component C3 by C3 convertases to form opsonin C3b and anaphylatoxin C3a. C3b covalently binds to glycoproteins scattered across the target cell surface. This is followed by an amplification reaction that generates additional C3 convertases and deposits more C3b at the local site. C3b can also bind to C3 convertases switching them to C5 convertases, which mediate C5 cleavage leading to MAC formation. Thus, the activation of the complement system leads to several important outcomes: opsonization of target cells to enhance phagocytosis, lysis of target cells via membrane attack complex (MAC) assembly on the cell surface, production of anaphylatoxins C3a/C5a involved in the host inflammatory response, C5a-mediated leukocyte chemotaxis, and clearance of antibody-antigen complexes. The complement system is able to distinguish between pathological and physiological challenges, i.e. the outcomes of complement activation are predetermined by the trigger and are tightly tuned by a combination of initiation events with several regulatory mechanisms. These regulatory mechanisms use soluble (e.g., C4BP, CFI and CFH) and membrane-bound regulators (e.g., CR1, CD46(MCP), CD55(DAF) and CD59) and are coordinated by complement receptors such as CR1, CR2, etc. In response to microbial infection complement activation results in flagging microorganisms with opsonins for facilitated phagocytosis, formation of MAC on cells such as Gram-negative bacteria leading to cell lysis, and release of C3a and C5a to stimulate downstream immune responses and to attract leukocytes. Most pathogens can be eliminated by these complement-mediated host responses, though some pathogenic microorganisms have developed ways of avoiding complement recognition or blocking host complement attack resulting in greater virulence (Lambris JD et al. 2008; Serruto D et al. 2010). All three complement pathways (classical, lectin and alternative) have been implicated in clearance of dying cells (Mevorach D et al. 1998; Ogden CA et al. 2001; Gullstrand B et al.2009; Kemper C et al. 2008). Altered surfaces of apoptotic cells are recognized by complement proteins leading to opsonization and subsequent phagocytosis. In contrast to pathogens, apoptotic cells are believed to induce only a limited complement activation by allowing opsonization of altered surfaces but restricting the terminal pathway of MAC formation (Gershov D et al. 2000; Braunschweig A and Jozsi M 2011). Thus, opsonization facilitates clearance of dying cells and cell debris without triggering danger signals and further inflammatory responses (Fraser DA et al. 2007, 2009; Benoit ME et al. 2012). C1q-mediated complement activation by apoptotic cells has been shown in a variety of human cells: keratinocytes, human umbilical vein endothelial cells (HUVEC), Jurkat T lymphoblastoid cells, lung adenocarcinoma cells (Korb LC and Ahearn JM 1997; Mold C and Morris CA 2001; Navratil JS et al. 2001; Nauta AJ et al. 2004). In addition to C1q the opsonization of apoptotic Jurkat T cells with MBL also facilitated clearance of these cells by both dendritic cells (DC) and macrophages (Nauta AJ et al. 2004). Also C3b, iC3b and C4b deposition on apoptotic cells as a consequence of activation of the complement cascade may promote complement-mediated phagocytosis. C1q, MBL and cleavage fragments of C3/C4 can bind to several receptors expressed on macrophages (e.g. cC1qR (calreticulin), CR1, CR3, CR4) suggesting a potential clearance mechanism through this interaction (Mevorach D et al. 1998; Ogden CA et al. 2001). Apoptosis is also associated with an altered expression of complement regulators on the surface of apoptotic cells. CD46 (MCP) bound to the plasma membrane of a healthy cell protects it from complement-mediated attack by preventing deposition of C3b and C4b, and reduced expression of CD46 on dying cells may lead to enhanced opsonization (Elward K et al. 2005). Upregulation of CD55 (DAF) and CD59 on apoptotic cell surfaces may protect damaged cells against complement mediated lysis (Pedersen ED et al. 2007; Iborra A et al. 2003; Hensel F et al. 2001). In addition, fluid-phase complement regulators such as C4BP, CFH may also inhibit lysis of apoptotic cells by limiting complement activation (Trouw LA et al 2007; Braunschweig A and Jozsi M. 2011). Complement facilitates the clearance of immune complexes (IC) from the circulation (Chevalier J and Kazatchkine MD 1989; Nielsen CH et al. 1997). Erythrocytes bear clusters of complement receptor 1 (CR1 or CD35), which serves as an immune adherence receptor for C3 and/or C4 fragments deposited on IC that are shuttled to liver and spleen, where IC are transferred and processed by tissue macrophages through an Fc receptor-mediated process. Complement proteins are always present in the blood and a small percentage spontaneously activate. Inappropriate activation leads to host cell damage, so on healthy human cells any complement activation or amplification is strictly regulated by surface-bound regulators that accelerate decay of the convertases (CR1, CD55), act as a cofactor for the factor I (CFI)-mediated degradation of C3b and C4b (CR1, CD46), or prevent the formation of MAC (CD59). Soluble regulators such as C4BP, CFH and FHL1 recognize self surface pattern-like glycosaminoglycans and further impair activation. Complement components interact with other biological systems. Upon microbial infection complement acts in cooperation with Toll-like receptors (TLRs) to amplify innate host defense. Anaphylatoxin C5a binds C5a receptor (C5aR) resulting in a synergistic enhancement of the TLR and C5aR-mediated proinflammatory cytokine response to infection. This interplay is negatively modulated by co-ligation of TLR and the second C5a receptor, C5L2, suggesting the existence of complex immunomodulatory interactions (Kohl J 2006; Hajishengallis G and Lambris JD 2010). In addition to C5aR and C5L2, complement receptor 3 (CR3) facilitates TLR2 or TLR4 signaling pathways by promoting a recruitment of their sorting adaptor TIRAP (MAL) to the receptor complex (van Bruggen R et al. 2007; Kagan JC and Medzhitov R 2006). Complement may activate platelets or facilitate biochemical and morphological changes in the endothelium potentiating coagulation and contributing to homeostasis in response to injury (Oikonomopoulou K et al. 2012). The interplay of complement and coagulation also involves cleavage of C3 and C5 convertases by coagulation proteases, generating biologically active anaphylatoxins (Amara U et al. 2010). Complement is believed to link the innate response to both humoral and cell-mediated immunity (Toapanta FR and Ross TM 2006; Mongini PK et al. 1997). The majority of published data is based on experiments using mouse as a model organism. Further characterization of the influence of complement on B or T cell activation is required for the human system, since differences between murine models and the human system are not yet fully determined. Complement is also involved in regulation of mobilization and homing of hematopoietic stem/progenitor cells (HSPCs) from bone marrow to the circulation and peripheral tissue in order to accommodate blood cell replenishment (Reca R et al. 2006). Thus, the complement syst

- C4 binding protein:protein S [plasma membrane] [plasma membrane]: symbol species_981655; Reactome R-HSA-981655; UniProt P07225 PROS1; UniProt P04003 C4BPA; UniProt P20851 C4BPB. Derived from a Reactome Complex. Here is Reactomes nested structure for this complex: (P07225, 7xP04003, P20851). Reactome uses a nested structure for complexes, which cannot be fully represented in SBML Level 3 Version 1 core
- CD46, CR1 [plasma membrane] [plasma membrane]: symbol species_977360; Reactome R-HSA-977360; UniProt P15529 CD46; UniProt P17927 CR1; Reactome R-MMU-977360; Reactome R-RNO-977360; Reactome R-CFA-977360; Reactome R-BTA-977362; Reactome R-SSC-977360. Derived from a Reactome DefinedSet. This is a list of alternative entities, any of which can perform the given function CR1 and MCP are widely distributed cell surface molecules that bind C4b and C3b, and act as cofactors for Complement factor I, thereby regulating the classical and alternative C3 convertases.
- Cell surface:C4b [plasma membrane] [plasma membrane]: symbol species_981716; Reactome R-HSA-981716; UniProt P0C0L4 C4A; UniProt P0C0L5 C4B; Reactome R-MMU-981716; Reactome R-RNO-981716; Reactome R-CFA-981716; Reactome R-BTA-981716; Reactome R-SSC-981716. Derived from a Reactome Complex. Here is Reactomes nested structure for this complex: (3xP0C0L4, 3xP0C0L5). Reactome uses a nested structure for complexes, which cannot be fully represented in SBML Level 3 Version 1 core
- C9(22-559) [extracellular region] [extracellular region]: symbol species_173717; UniProt P02748 C9; Reactome R-HSA-173717; Reactome R-MMU-173717; Reactome R-RNO-173717; Reactome R-CFA-173717; Reactome R-BTA-173717; Reactome R-SSC-173717; Reactome R-DRE-173717. Derived from a Reactome EntityWithAccessionedSequence. This is a protein
- MBL2,FCN:MASPs:carbohydrate patterns [plasma membrane] [plasma membrane]: symbol species_3266540; Reactome R-HSA-3266540; CHEBI:28847; CHEBI:28879; UniProt O00187 MASP2; CHEBI:28640; UniProt O00602 FCN1; CHEBI:29108; UniProt P11226 MBL2. Derived from a Reactome DefinedSet. This is a list of alternative entities, any of which can perform the given function
- C4d, iC3b [plasma membrane] [plasma membrane]: symbol species_977624; Reactome R-HSA-977624; UniProt P0C0L4 C4A; UniProt P01024 C3; UniProt P0C0L5 C4B; Reactome R-MMU-977624; Reactome R-RNO-977624; Reactome R-CFA-977624; Reactome R-BTA-977624. Derived from a Reactome DefinedSet. This is a list of alternative entities, any of which can perform the given function
- Antigen:IgG:C1Q:2xC1R:2xC1S [plasma membrane] [plasma membrane]: symbol species_173582; Reactome R-HSA-173582; UniProt P01704 IGLV2-14; UniProt P06315 IGKV5-2; UniProt P01615 IGKV2D-28; UniProt P01764 IGHV3-23; UniProt P04430 IGKV1-16; UniProt P01721 IGLV6-57; UniProt P01699 IGLV1-44. Derived from a Reactome Complex. Here is Reactomes nested structure for this complex: (2xP01704, 2xP06315, 2xP01615, 2xP01764, 2xP04430, 2xP01721, 2xP01699, 2xP01834, 6xP02747, 2xP01619, 2xQ5NV83, 2xQ6PIL0, 2xA0A0C4DH73, 2xQ5NV61, 2xP01706, 4xP23083, 2xQ5NV82, 2xQ5NV66, 2xP01614, 2xQ5NV80, 2xP01624, 2xP01768, 2xP01599, 2xQ5NV90, 2xP04432, 2xP01597, 2xA0A075B6P5, 2xP01814, 2xQ5NV62, 2xP09871, 2xP01825, 2xP01709, 2xP80748, 2xP01602, 2xA2KUC3, 2xP01766, 2xP01700, 2xP01857, 2xP01611, 2xP04433, 2xQ5NV68, 2xP01594, 2xP00736, 2xQ5NV81, 2xP0DOY2, 2xQ5NV85, 2xP01743, 2xP01718, 2xA2NJV5, 2xQ5NV67, 2xP01
- CD55:C3b [plasma membrane] [plasma membrane]: symbol species_981684; Reactome R-HSA-981684; UniProt P08174 CD55; UniProt P01024 C3; Reactome R-MMU-981684; Reactome R-RNO-981684; Reactome R-CFA-981684; Reactome R-BTA-981684; Reactome R-SSC-981684. Derived from a Reactome Complex. Here is Reactomes nested structure for this complex: (P08174, 2xP01024). Reactome uses a nested structure for complexes, which cannot be fully represented in SBML Level 3 Version 1 core
- CD59 [plasma membrane] [plasma membrane]: symbol species_2530458; UniProt P13987 CD59; Reactome R-HSA-2530458; Reactome R-MMU-2530458; Reactome R-RNO-2530458; Reactome R-CFA-2530458; Reactome R-BTA-2530458; Reactome R-SSC-2530458; Reactome R-DRE-2530458. Derived from a Reactome EntityWithAccessionedSequence. This is a protein
- CFH:Host cell surface [plasma membrane] [plasma membrane]: symbol species_1006173; Reactome R-HSA-1006173; UniProt P08603 CFH; CHEBI:24505; CHEBI:28879; Reactome R-MMU-1006173; Reactome R-RNO-1006173; Reactome R-CFA-1006173; Reactome R-BTA-1006173. Derived from a Reactome Complex. Here is Reactomes nested structure for this complex: (P08603, 24505, 28879). Reactome uses a nested structure for complexes, which cannot be fully represented in SBML Level 3 Version 1 core
- Antigen:IgG:C1Q:2x Activated C1R:2xC1S [plasma membrane] [plasma membrane]: symbol species_173619; Reactome R-HSA-173619; UniProt P01704 IGLV2-14; UniProt P06315 IGKV5-2; UniProt P01615 IGKV2D-28; UniProt P01764 IGHV3-23; UniProt P04430 IGKV1-16; UniProt P01721 IGLV6-57; UniProt P01699 IGLV1-44. Derived from a Reactome Complex. Here is Reactomes nested structure for this complex: (2xP01704, 2xP06315, 2xP01615, 2xP01764, 2xP04430, 2xP01721, 2xP01699, 2xP01834, 6xP02747, 2xP01619, 2xQ5NV83, 2xQ6PIL0, 2xA0A0C4DH73, 2xQ5NV61, 2xP01706, 4xP23083, 2xQ5NV82, 2xQ5NV66, 2xP01614, 2xQ5NV80, 2xP01624, 2xP01768, 2xP01599, 2xQ5NV90, 2xP04432, 2xP01597, 2xA0A075B6P5, 2xP01814, 2xQ5NV62, 2xP09871, 2xP01825, 2xP01709, 2xP80748, 2xP01602, 2xA2KUC3, 2xP01766, 2xP01700, 2xP01857, 2xP01611, 2xP04433, 2xQ5NV68, 2xP01594, 4xP00736, 2xQ5NV81, 2xP0DOY2, 2xQ5NV85, 2xP01743, 2xP01718, 2xA2NJV5, 2xQ5NV67, 2xP01
- Antigen:IgG:C1Q:2x Activated C1R:2x Activated C1S [plasma membrane] [plasma membrane]: symbol species_173618; Reactome R-HSA-173618; UniProt P01704 IGLV2-14; UniProt P06315 IGKV5-2; UniProt P01615 IGKV2D-28; UniProt P01764 IGHV3-23; UniProt P04430 IGKV1-16; UniProt P01721 IGLV6-57; UniProt P01699 IGLV1-44. Derived from a Reactome Complex. Here is Reactomes nested structure for this complex: (2xP01704, 2xP06315, 2xP01615, 2xP01764, 2xP04430, 2xP01721, 2xP01699, 2xP01834, 6xP02747, 2xP01619, 2xQ5NV83, 2xQ6PIL0, 2xA0A0C4DH73, 2xQ5NV61, 2xP01706, 4xP23083, 2xQ5NV82, 2xQ5NV66, 2xP01614, 2xQ5NV80, 2xP01624, 2xP01768, 2xP01599, 2xQ5NV90, 2xP04432, 2xP01597, 2xA0A075B6P5, 2xP01814, 2xQ5NV62, 4xP09871, 2xP01825, 2xP01709, 2xP80748, 2xP01602, 2xA2KUC3, 2xP01766, 2xP01700, 2xP01857, 2xP01611, 2xP04433, 2xQ5NV68, 2xP01594, 4xP00736, 2xQ5NV81, 2xP0DOY2, 2xQ5NV85, 2xP01743, 2xP01718, 2xA2NJV5, 2xQ5NV67, 2xP01
- CFI:CFH,FHR3:iC3b [plasma membrane] [plasma membrane]: symbol species_8852842; Reactome R-HSA-8852842; UniProt P05156 CFI; UniProt P08603 CFH; UniProt Q02985 CFHR3; UniProt P01024 C3; Reactome R-MMU-8852842; Reactome R-RNO-8852842; Reactome R-CFA-8852842. Derived from a Reactome Complex. Here is Reactomes nested structure for this complex: (2xP05156, P08603, Q02985, 3xP01024). Reactome uses a nested structure for complexes, which cannot be fully represented in SBML Level 3 Version 1 core
- Antigen:IgG:C1Q:2xActivated C1R:2xActivated C1S [plasma membrane] [plasma membrane]: symbol species_8959916; Reactome R-HSA-8959916; UniProt P01704 IGLV2-14; UniProt P06315 IGKV5-2; UniProt P01615 IGKV2D-28; UniProt P01764 IGHV3-23; UniProt P04430 IGKV1-16; UniProt P01721 IGLV6-57; UniProt P01699 IGLV1-44. Derived from a Reactome Complex. Here is Reactomes nested structure for this complex: (2xP01704, 2xP06315, 2xP01615, 2xP01764, 2xP04430, 2xP01721, 2xP01699, 2xP01834, 6xP02747, 2xP01619, 2xQ5NV83, 2xQ6PIL0, 2xA0A0C4DH73, 2xQ5NV61, 2xP01706, 4xP23083, 2xQ5NV82, 2xQ5NV66, 2xP01614, 2xQ5NV80, 2xP01624, 4xP05155, 2xP01768, 2xP01599, 2xQ5NV90, 2xP04432, 2xP01597, 2xA0A075B6P5, 2xP01814, 2xQ5NV62, 4xP09871, 2xP01825, 2xP01709, 2xP80748, 2xP01602, 2xA2KUC3, 2xP01766, 2xP01700, 2xP01857, 2xP01611, 2xP04433, 2xQ5NV68, 2xP01594, 4xP00736, 2xQ5NV81, 2xP0DOY2, 2xQ5NV85, 2xP01743, 2xP01718, 2xA2NJV5, 2xQ5N
- C3a, C5a [extracellular region] [extracellular region]: symbol species_8852810; Reactome R-HSA-8852810; UniProt P01031 C5; UniProt P01024 C3; Reactome R-MMU-8852810; Reactome R-RNO-166828; Reactome R-CFA-8852810; Reactome R-BTA-8852810; Reactome R-SSC-8852810. Derived from a Reactome DefinedSet. This is a list of alternative entities, any of which can perform the given function
- C5bT [extracellular region] [extracellular region]: symbol species_8852717; Reactome R-HSA-8852717; UniProt P01031 C5; Reactome R-MMU-8852717; Reactome R-CFA-8852717; Reactome R-BTA-8852717; Reactome R-SSC-8852717; Reactome R-DRE-8852717; Reactome R-GGA-8852717. Derived from a Reactome Complex. Here is Reactomes nested structure for this complex: (2xP01031). Reactome uses a nested structure for complexes, which cannot be fully represented in SBML Level 3 Version 1 core
- CL-LK:MASP1 dimer:MASP2 dimer:Bacterial mannose surface pattern:4xCa2+ [plasma membrane] [plasma membrane]: symbol species_8852493; Reactome R-HSA-8852493; UniProt Q9BWP8 COLEC11; UniProt Q9Y6Z7 COLEC10; UniProt O00187 MASP2; UniProt P48740 MASP1; CHEBI:29108; Reactome R-MMU-8852493; Reactome R-RNO-8852493. Derived from a Reactome Complex. Here is Reactomes nested structure for this complex: (2xQ9BWP8, Q9Y6Z7, 2xO00187, 2xP48740, 4x29108). Reactome uses a nested structure for complexes, which cannot be fully represented in SBML Level 3 Version 1 core
- FCN1 ligands:FCN1 dodecamer:MASP1 dimer:MASP2-1 dimer:4xCa2+ [plasma membrane] [plasma membrane]: symbol species_2855134; Reactome R-HSA-2855134; CHEBI:28879; CHEBI:40356; UniProt O00187 MASP2; UniProt O00602 FCN1; UniProt P48740 MASP1; CHEBI:28009; CHEBI:29108. Derived from a Reactome Complex. Here is Reactomes nested structure for this complex: (28879, 40356, 2xO00187, 12xO00602, 2xP48740, 28009, 4x29108). Reactome uses a nested structure for complexes, which cannot be fully represented in SBML Level 3 Version 1 core
- CR2:C3d,C3dg,iC3b:CD19:CD81 [plasma membrane] [plasma membrane]: symbol species_8853254; Reactome R-HSA-8853254; UniProt P20023 CR2; UniProt P15391 CD19; UniProt P01024 C3; UniProt P60033 CD81; Reactome R-MMU-8853254; Reactome R-RNO-8853254; Reactome R-CFA-8853254. Derived from a Reactome Complex. Here is Reactomes nested structure for this complex: (P20023, P15391, 5xP01024, P60033). Reactome uses a nested structure for complexes, which cannot be fully represented in SBML Level 3 Version 1 core
- C3c [extracellular region] [extracellular region]: symbol species_3266497; Reactome R-HSA-3266497; UniProt P01024 C3; Reactome R-MMU-3266497; Reactome R-RNO-3266497; Reactome R-CFA-3266497; Reactome R-SSC-3266497; Reactome R-DRE-3266497; Reactome R-XTR-3266497. Derived from a Reactome Complex. Here is Reactomes nested structure for this complex: (3xP01024). Reactome uses a nested structure for complexes, which cannot be fully represented in SBML Level 3 Version 1 core
- C3(H2O) [extracellular region] [extracellular region]: symbol species_182450; Reactome R-HSA-182450; UniProt P01024 C3; Reactome R-MMU-182450; Reactome R-RNO-182450; Reactome R-CFA-182450; Reactome R-BTA-182450; Reactome R-SSC-182450; Reactome R-DRE-182450. Derived from a Reactome Complex. Here is Reactomes nested structure for this complex: (2xP01024). Reactome uses a nested structure for complexes, which cannot be fully represented in SBML Level 3 Version 1 core
- C4b-binding protein:Factor I [plasma membrane] [plasma membrane]: symbol species_981633; Reactome R-HSA-981633; UniProt P05156 CFI; UniProt P0C0L4 C4A; UniProt P04003 C4BPA; UniProt P20851 C4BPB; UniProt P0C0L5 C4B; Reactome R-MMU-981633; Reactome R-RNO-981633. Derived from a Reactome Complex. Here is Reactomes nested structure for this complex: (2xP05156, 21xP0C0L4, 7xP04003, P20851, 21xP0C0L5). Reactome uses a nested structure for complexes, which cannot be fully represented in SBML Level 3 Version 1 core
- VTN:C5b:C6:C7:C8:C9 [extracellular region] [extracellular region]: symbol species_2530442; Reactome R-HSA-2530442; UniProt P02748 C9; UniProt P07357 C8A; UniProt P10643 C7; UniProt P04004 VTN; UniProt P13671 C6; UniProt P07358 C8B; UniProt P07360 C8G. Derived from a Reactome Complex. Here is Reactomes nested structure for this complex: (P02748, P07357, P10643, P04004, P13671, P07358, P07360, 2xP01031). Reactome uses a nested structure for complexes, which cannot be fully represented in SBML Level 3 Version 1 core
- C5 [extracellular region] [extracellular region]: symbol species_173676; Reactome R-HSA-173676; UniProt P01031 C5; Reactome R-MMU-173676; Reactome R-CFA-173676; Reactome R-BTA-173676; Reactome R-SSC-173676; Reactome R-DRE-173676; Reactome R-XTR-173676. Derived from a Reactome Complex. Here is Reactomes nested structure for this complex: (2xP01031). Reactome uses a nested structure for complexes, which cannot be fully represented in SBML Level 3 Version 1 core
- CFI(340-583) [extracellular region] [extracellular region]: symbol species_976750; UniProt P05156 CFI; Reactome R-HSA-976750; Reactome R-MMU-976750; Reactome R-RNO-976750; Reactome R-CFA-976750; Reactome R-BTA-976750; Reactome R-SSC-976750; Reactome R-DRE-976750. Derived from a Reactome EntityWithAccessionedSequence. This is a protein
- Cell surface [plasma membrane] [plasma membrane]: symbol species_983438; Reactome R-ALL-983438. Derived from a Reactome OtherEntity. Entities that we are unable or unwilling to describe in chemical detail and cannot be put in any other class. Can be used to represent complex structures in the cell that take part in a reaction but which we cannot or do not want to define molecularly, e.g. cell membrane, Holliday structure This entity is intended to represent any molecule that might be at the outer cell surface of any cell, host or microbial.
- C4b [extracellular region] [extracellular region]: symbol species_981700; Reactome R-HSA-981700; UniProt P0C0L4 C4A; UniProt P0C0L5 C4B; Reactome R-MMU-981643; Reactome R-RNO-981643; Reactome R-CFA-981643; Reactome R-BTA-981700; Reactome R-SSC-981643. Derived from a Reactome DefinedSet. This is a list of alternative entities, any of which can perform the given function
- CD46:Cell surface:C3b [plasma membrane] [plasma membrane]: symbol species_981623; Reactome R-HSA-981623; UniProt P15529 CD46; UniProt P01024 C3; Reactome R-MMU-981623; Reactome R-RNO-981623; Reactome R-CFA-981623; Reactome R-BTA-981623; Reactome R-SSC-981623. Derived from a Reactome Complex. Here is Reactomes nested structure for this complex: (P15529, 2xP01024). Reactome uses a nested structure for complexes, which cannot be fully represented in SBML Level 3 Version 1 core
- CR1 [plasma membrane] [plasma membrane]: symbol species_977369; UniProt P17927 CR1; Reactome R-HSA-977369; Reactome R-MMU-977369; Reactome R-RNO-977369; Reactome R-CFA-977369; Reactome R-SSC-977369; Reactome R-DRE-977369; Reactome R-DRE-977369-2. Derived from a Reactome EntityWithAccessionedSequence. This is a protein
- CD46 [plasma membrane] [plasma membrane]: symbol species_977362; UniProt P15529 CD46; Reactome R-HSA-977362; Reactome R-MMU-977362; Reactome R-RNO-977362; Reactome R-CFA-977362; Reactome R-BTA-977362; Reactome R-SSC-977362; Reactome R-DRE-977362. Derived from a Reactome EntityWithAccessionedSequence. This is a protein
- C5b:C6:C7, C8, C9 [extracellular region] [extracellular region]: symbol species_8852568; Reactome R-HSA-8852568; UniProt P02748 C9; UniProt P07357 C8A; UniProt P10643 C7; UniProt P13671 C6; UniProt P07358 C8B; UniProt P07360 C8G; UniProt P01031 C5. Derived from a Reactome DefinedSet. This is a list of alternative entities, any of which can perform the given function
- FCN2 ligands:FCN2 dodecamer:MASP1 dimer:MASP2-1 dimer:4xCa2+ [plasma membrane] [plasma membrane]: symbol species_2855065; Reactome R-HSA-2855065; CHEBI:37671; CHEBI:40356; UniProt Q15485 FCN2; UniProt O00187 MASP2; CHEBI:28640; UniProt P48740 MASP1; CHEBI:28009. Derived from a Reactome Complex. Here is Reactomes nested structure for this complex: (37671, 40356, 12xQ15485, 2xO00187, 28640, 2xP48740, 28009, 4x29108). Reactome uses a nested structure for complexes, which cannot be fully represented in SBML Level 3 Version 1 core
- CR1:iC3b [plasma membrane] [plasma membrane]: symbol species_3266508; Reactome R-HSA-3266508; UniProt P17927 CR1; UniProt P01024 C3; Reactome R-MMU-3266508; Reactome R-RNO-3266508; Reactome R-CFA-3266508; Reactome R-SSC-3266508; Reactome R-DRE-3266508. Derived from a Reactome Complex. Here is Reactomes nested structure for this complex: (P17927, 3xP01024). Reactome uses a nested structure for complexes, which cannot be fully represented in SBML Level 3 Version 1 core
- Antigen:IgG:C1Q:2xActivated C1R:SERPING1:2xActivated C1S:SERPING1 [extracellular region] [extracellular region]: symbol species_8959915; Reactome R-HSA-8959915; UniProt P01704 IGLV2-14; UniProt P06315 IGKV5-2; UniProt P01615 IGKV2D-28; UniProt P01764 IGHV3-23; UniProt P04430 IGKV1-16; UniProt P01721 IGLV6-57; UniProt P01699 IGLV1-44. Derived from a Reactome Complex. Here is Reactomes nested structure for this complex: (2xP01704, 2xP06315, 2xP01615, 2xP01764, 2xP04430, 2xP01721, 2xP01699, 2xP01834, 2xP01619, 6xP02747, 2xQ5NV83, 2xQ6PIL0, 2xA0A0C4DH73, 2xQ5NV61, 2xP01706, 4xP23083, 2xQ5NV82, 2xQ5NV66, 2xP01614, 2xQ5NV80, 2xP01624, 2xP01768, 4xP05155, 2xP01599, 2xQ5NV90, 2xP04432, 2xP01597, 2xA0A075B6P5, 2xP01814, 2xQ5NV62, 2xP01825, 4xP09871, 2xP01709, 2xP80748, 2xP01602, 2xA2KUC3, 2xP01766, 2xP01700, 2xP01857, 2xP01611, 2xP04433, 2xQ5NV68, 2xP01594, 4xP00736, 2xQ5NV81, 2xP0DOY2, 2xQ5NV85, 2xP01743, 2xP01718, 2xA2NJV5, 2xQ5N
- CFI(19-335) [extracellular region] [extracellular region]: symbol species_976782; UniProt P05156 CFI; Reactome R-HSA-976782; Reactome R-MMU-976782; Reactome R-RNO-976782; Reactome R-CFA-976782; Reactome R-BTA-976782; Reactome R-SSC-976782; Reactome R-DRE-976782. Derived from a Reactome EntityWithAccessionedSequence. This is a protein
- C5 convertases [plasma membrane] [plasma membrane]: symbol species_173759; Reactome R-HSA-173759; UniProt P0C0L4 C4A; UniProt P06681 C2; UniProt P00751 CFB; UniProt P27918 CFP; UniProt P01024 C3; UniProt P0C0L5 C4B; Reactome R-MMU-173759. Derived from a Reactome DefinedSet. This is a list of alternative entities, any of which can perform the given function
- Properdin oligomer [extracellular region] [extracellular region]: symbol species_182548; Reactome R-HSA-182548; UniProt P27918 CFP; Reactome R-MMU-182548; Reactome R-RNO-182548; Reactome R-CFA-182548; Reactome R-BTA-182548; Reactome R-SSC-182548; Reactome R-DRE-182548. Derived from a Reactome Polymer. Molecules that consist of an indeterminate number of repeated units. Includes complexes whose stoichiometry is variable or unknown. The repeated unit(s) is(are) identified in the repeatedUnit slot
- C5:C5 inhibitors [extracellular region] [extracellular region]: symbol species_9691604; Reactome R-HSA-9691604; UniProt P01031 C5; Reactome R-MMU-9691604; Reactome R-CFA-9691604; Reactome R-BTA-9691604; Reactome R-SSC-9691604; Reactome R-DRE-9691604; Reactome R-XTR-9691604. Derived from a Reactome Complex. Here is Reactomes nested structure for this complex: (8711, 10404, 10168, 6884, 2xP01031). Reactome uses a nested structure for complexes, which cannot be fully represented in SBML Level 3 Version 1 core
- C2a [extracellular region] [extracellular region]: symbol species_166780; UniProt P06681 C2; Reactome R-HSA-166780; Reactome R-MMU-166780; Reactome R-RNO-166780; Reactome R-CFA-166780; Reactome R-BTA-166780; Reactome R-SSC-166780; Reactome R-DRE-166780. Derived from a Reactome EntityWithAccessionedSequence. This is a protein
- C5b:C6:C7:C8 [plasma membrane] [plasma membrane]: symbol species_173722; Reactome R-HSA-173722; UniProt P07357 C8A; UniProt P10643 C7; UniProt P13671 C6; UniProt P07358 C8B; UniProt P07360 C8G; UniProt P01031 C5; Reactome R-MMU-173722. Derived from a Reactome Complex. Here is Reactomes nested structure for this complex: (P07357, P10643, P13671, P07358, P07360, 2xP01031). Reactome uses a nested structure for complexes, which cannot be fully represented in SBML Level 3 Version 1 core
- FCN1 dodecamer:MASP1 dimer:MASP2-1 dimer [extracellular region] [extracellular region]: symbol species_2855100; Reactome R-HSA-2855100; UniProt O00187 MASP2; UniProt O00602 FCN1; UniProt P48740 MASP1; Reactome R-MMU-2855100; Reactome R-RNO-2855100; Reactome R-CFA-2855100; Reactome R-BTA-2855100. Derived from a Reactome Complex. Here is Reactomes nested structure for this complex: (2xO00187, 12xO00602, 2xP48740). Reactome uses a nested structure for complexes, which cannot be fully represented in SBML Level 3 Version 1 core